GSN: innate immunity interactions
Curated in InnateDB. Organism: Homo sapiens.

- IL7R interacts with GSN (physical association). anti bait coimmunoprecipitation, CD4-positive helper T cell, PMID 20167604